MNXR102212: 13-cis-4-oxo-retinoic acid formation (oxidation)

Reaction: 4-Oxoisotretinoin (MNXM146866) + H2O (WATER) = H(+) (MNXM1) + 13-cis-retinoate (MNXM58377) + O2 (MNXM735438)
Mass and charge balanced.

The same reaction in each source database:
- BiGG ORETNF2_cho (13-cis-4-oxo-retinoic acid formation (oxidation)): H2O H2O + 13-cis-oxo-retinoic acid = O2 O2 + 13-cis-retinoate
